Operon: ykuJ to ccpC operon
Species: Bacillus subtilis 168
Database: SubtiWiki

Genes in order:
1. ykuJ (BSU_14100): unknown
2. ykuK (BSU_14110): unknown, distantly related to RNase H
3. abbA (BSU_14120): anti-repressor
4. darB (BSU_14130): c-di-AMP binding protein
5. ccpC (BSU_14140): transcriptional repressor (LysR family)

Repressed by: ccpA
Activated by: spo0A
